L-lysine biosynthesis via DAP pathway in Salmonella newport (strain SL254)

Class: Amino-acid biosynthesis

Sub-pathway: (S)-tetrahydrodipicolinate from L-aspartate
Step 4 of 4: 4-hydroxy-tetrahydrodipicolinate reductase, gene dapB (SNSL254_A0069), UniProt B4T6J1, EC 1.17.1.8
  (S)-2,3,4,5-tetrahydrodipicolinate + NAD(+) + H2O = (2S,4S)-4-hydroxy-2,3,4,5-tetrahydrodipicolinate + NADH + H(+) [RHEA:35323]
  (S)-2,3,4,5-tetrahydrodipicolinate + NADP(+) + H2O = (2S,4S)-4-hydroxy-2,3,4,5-tetrahydrodipicolinate + NADPH + H(+) [RHEA:35331]
  Location: Cytoplasm
  Evidence for the pathway: by sequence model

Sub-pathway: LL-2,6-diaminopimelate from (S)-tetrahydrodipicolinate (succinylase route)
Step 1 of 3: 2,3,4,5-tetrahydropyridine-2,6-dicarboxylate N-succinyltransferase, gene dapD (SNSL254_A0234), UniProt B4SUZ5, EC 2.3.1.117
  (S)-2,3,4,5-tetrahydrodipicolinate + succinyl-CoA + H2O = (S)-2-succinylamino-6-oxoheptanedioate + CoA [RHEA:17325]
  Location: Cytoplasm
  Evidence for the pathway: by sequence model
Step 3 of 3: Succinyl-diaminopimelate desuccinylase, gene dapE (SNSL254_A2676), UniProt B4T0L0, EC 3.5.1.18
  N-succinyl-(2S,6S)-2,6-diaminopimelate + H2O = (2S,6S)-2,6-diaminopimelate + succinate [RHEA:22608]
  Cofactors: Zn(2+), Co(2+)
  Function: Catalyzes the hydrolysis of N-succinyl-L,L-diaminopimelic acid (SDAP), forming succinate and LL-2,6-diaminopimelate (DAP), an intermediate involved in the bacterial biosynthesis of lysine and meso-diaminopimelic acid, an essential component of bacterial cell walls.
  Evidence for the pathway: by sequence model

Sub-pathway: DL-2,6-diaminopimelate from LL-2,6-diaminopimelate
Step 1 of 1: Diaminopimelate epimerase, gene dapF (SNSL254_A4227), UniProt B4SZ51, EC 5.1.1.7
  (2S,6S)-2,6-diaminopimelate = meso-2,6-diaminopimelate [RHEA:15393]
  Location: Cytoplasm
  Evidence for the pathway: by sequence model
